Arsenic Trioxide
Felis catus, Comparative Toxicogenomics Database, MeSH D000077237

Arsenic Trioxide results in decreased activity of protein:
- CAT (PMID 23471352)

Interactions in context:
- Resveratrol inhibits the reaction [Arsenic Trioxide results in decreased activity of CAT protein] (PMID 23471352)

Effects on cell and tissue processes:
- Resveratrol inhibits the reaction [Arsenic Trioxide affects creatinine metabolic process], in Serum (PMID 23471352)
- Arsenic Trioxide affects glutathione metabolic process, in Kidney (PMID 23471352)
- Resveratrol inhibits the reaction [Arsenic Trioxide affects glutathione metabolic process], in Kidney (PMID 23471352)
- Arsenic Trioxide affects negative regulation of catalase activity, in Kidney (PMID 23471352)
- Resveratrol inhibits the reaction [Arsenic Trioxide affects negative regulation of catalase activity], in Kidney (PMID 23471352)
- Arsenic Trioxide affects negative regulation of superoxide dismutase activity, in Kidney (PMID 23471352)
- Resveratrol inhibits the reaction [Arsenic Trioxide affects negative regulation of superoxide dismutase activity], in Kidney (PMID 23471352)
- Arsenic Trioxide affects reactive oxygen species metabolic process, in Kidney (PMID 23471352)
- Resveratrol inhibits the reaction [Arsenic Trioxide affects reactive oxygen species metabolic process], in Kidney (PMID 23471352)
- Arsenic Trioxide affects response to oxidative stress, in Kidney (PMID 23471352)
- Resveratrol inhibits the reaction [Arsenic Trioxide affects response to oxidative stress], in Kidney (PMID 23471352)
